EC 4.2.1.9: dihydroxy-acid dehydratase (BRENDA) (part 1 of 2)
Reaction: 2,3-Dihydroxy-3-methylbutanoate = 3-methyl-2-oxobutanoate + H2O
Class: Lyases > Carbon-oxygen lyases > Hydro-lyases
Synonyms: 2,3-dihydroxy acid hydrolyase, 2,3-dihydroxyisovalerate dehydratase, acetohydroxyacid dehydratase, AfIlv3A, AFUA_2G2410, alpha,beta-dihydroxy acid dehydratase, alpha,beta-dihydroxyisovalerate dehydratase, DAD, dehydratase, dihydroxy acid, DHAD, dihydroxy acid dehydrase, dihydroxy acid dehydratase, dihydroxyacid dehydratase, ilvC, IlvD, SsDHAD, VEG110, Vegetative protein 110
BRENDA pathways: Entner Doudoroff pathway; valine metabolism
KEGG pathways: Biosynthesis of secondary metabolites; Microbial metabolism in diverse environments; Pantothenate and CoA biosynthesis; Pentose phosphate pathway; Valine, leucine and isoleucine biosynthesis
MetaCyc pathways: Entner-Doudoroff pathway II (non-phosphorylative); Entner-Doudoroff pathway III (semi-phosphorylative); L-isoleucine biosynthesis I (from threonine); L-isoleucine biosynthesis II; L-isoleucine biosynthesis III; L-isoleucine biosynthesis IV; L-valine biosynthesis; pyruvate fermentation to isobutanol (engineered)

Protein in Saccharolobus solfataricus: ilvD (Q97UB2) [Kim 2006, Carsten 2015]
Natural substrates and products in Saccharolobus solfataricus: dihydroxy-acid dehydratase is one of the key enzymes involved in the biosynthetic pathway of the branched chain amino acids [Kim 2006]; 2,3-dihydroxy-3-methylbutanoate -> 3-methyl-2-oxobutanoate + H2O (biosynthesis pathway of the branched chain amino acids valine and isoleucine) [Carsten 2015]
Substrates and products in Saccharolobus solfataricus: 2,3-dihydroxyisovalerate -> ? [Kim 2006]; D-arabonate -> ? [Kim 2006]; D-fuconate -> ? [Kim 2006]; D-Galacturonate -> ? [Kim 2006]; D-gluconate -> 2-keto-3-deoxygluconate + H2O [Kim 2006]; D-Glucuronate -> ? [Kim 2006]; D-xylonate -> ? [Kim 2006]; 2,3-dihydroxy-3-methylbutanoate -> 3-methyl-2-oxobutanoate + H2O [Carsten 2015]; D-gluconate -> 2-dehydro-3-deoxy-D-gluconate + H2O [Carsten 2015]; D-glycerate -> pyruvate + H2O (the enzyme catalyzes the non-natural dehydration of D-glycerate to pyruvate) [Carsten 2015]
Cofactors in Saccharolobus solfataricus: Fe-S center [Carsten 2015]
Metals and ions in Saccharolobus solfataricus: Mn2+ (enhances activity) [Kim 2006]; Fe-S center [Carsten 2015]
Activators (+) in Saccharolobus solfataricus: 2-mercaptoethanol (increases activity up to 3fold. Activation modulates thermotolerance at 50°C) [Carsten 2015]; heat activation: the heat treatment step in purification at 80°C increases the total activity about 2.5 to 3-fold and the specific activity about 20 to 30-fold [Carsten 2015]
Inhibitors (-) in Saccharolobus solfataricus: 2-mercaptoethanol (1 mM, 40% inhibition) [Kim 2006]; Ca2+ [Kim 2006]; Co2+ [Kim 2006]; Cu2+ [Kim 2006]; Fe2+ [Kim 2006]; Mg2+ [Kim 2006]; p-chloromercuribenzoic acid [Kim 2006]; p-hydroxymercuribenzoic acid [Kim 2006]; (NH4)2Fe(SO4)2 (10 mM, 50°C, 45% loss of activity, dehydration of D-gluconate) [Carsten 2015]; BaCl2 (100 mM, 50°C, 43% loss of activity, dehydration of D-gluconate) [Carsten 2015]; butanol [Carsten 2015]; CaCl2 (10 mM, 50°C, 77% loss of activity, dehydration of D-gluconate) [Carsten 2015]; CuSO4 (10 mM, 50°C, 86% loss of activity, dehydration of D-gluconate) [Carsten 2015]; D-glycerate (competitive. Presence of 20 mM D-glycerate decreases catalytic activity towards D-gluconate drastically to 5% residual activity) [Carsten 2015]; ethanol [Carsten 2015]; imidazole (leads to a complete elimination of enzyme activity towards D-gluconate) [Carsten 2015]; isobutanol [Carsten 2015]; ZnCl2 (10 mM, 50°C, 95% loss of activity, dehydration of D-gluconate) [Carsten 2015]
Ki in Saccharolobus solfataricus: 2.3 mM for D-glycerate (50°C, pH 7) [Carsten 2015]
IC50 in Saccharolobus solfataricus: for ethanol (IC50: 15% (v/v)) [Carsten 2015]; for isobutanol (IC50: 4% (v/v)) [Carsten 2015]; for butanol (IC50: 4.5% (v/v)) [Carsten 2015]
KM in Saccharolobus solfataricus: 0.54 mM for 2,3-dihydroxyisovalerate [Kim 2006]; 2.42 mM for D-gluconate [Kim 2006]; 2.1 mM for 2,3-Dihydroxy-3-methylbutanoate (pH 7, 50°C) [Carsten 2015]; 7.8 mM for D-gluconate (pH 7, 50°C) [Carsten 2015]
kcat in Saccharolobus solfataricus: 48.5 s-1 for D-gluconate [Kim 2006]; 75.8 s-1 for 2,3-dihydroxyisovalerate [Kim 2006]; 0.011 s-1 for D-glycerate (pH 7, 50°C, non-activated enzyme) [Carsten 2015]; 0.03 s-1 for D-glycerate (pH 7, 50°C, enzyme activated by 2-mercaptoethanol) [Carsten 2015]; 0.31 s-1 for 2,3-Dihydroxy-3-methylbutanoate (pH 7, 50°C, enzyme activated by 2-mercaptoethanol) [Carsten 2015]; 0.31 s-1 for 2,3-Dihydroxy-3-methylbutanoate (pH 7, 50°C, non-activated enzyme) [Carsten 2015]; 0.4 s-1 for D-gluconate (pH 7, 50°C, non-activated enzyme) [Carsten 2015]; 1.19 s-1 for D-gluconate (pH 7, 50°C, enzyme activated by 2-mercaptoethanol) [Carsten 2015]
Specific activity in Saccharolobus solfataricus: 10.7 µmol/min/mg (pH 7, 50°C, conversion of D-glycerate to pyruvate) [Carsten 2015]
Function in Saccharolobus solfataricus: metabolism (biosynthesis pathway of the branched chain amino acids valine and isoleucine) [Carsten 2015]
Subunits in Saccharolobus solfataricus: dimer (2 * 66000, SDS-PAGE) [Kim 2006]
Molecular weight in Saccharolobus solfataricus: 12000 Da (gel filtration) [Kim 2006]; 66000 Da (2 * 66000, SDS-PAGE) [Kim 2006]
pH optimum in Saccharolobus solfataricus: 7.5-8.5 [Kim 2006]; 6.2 (dehydration of D-gluconate) [Carsten 2015]
pH range in Saccharolobus solfataricus: 5.2-8.2 (pH 5.2: about 40% of maximal activity, pH 8.2: about 40% of maximal activity, dehydration of D-gluconate) [Carsten 2015]
Temperature optimum in Saccharolobus solfataricus: 80 °C [Kim 2006]; 77 °C (dehydration of D-gluconate) [Carsten 2015]
Temperature range in Saccharolobus solfataricus: 60-90 °C (60°C: about 60% of maximal activity, 90°C: about 60% of maximal activity) [Kim 2006]
Thermal stability in Saccharolobus solfataricus: 70 °C (2 h, stable) [Kim 2006]; 80 °C (30 min, 50% loss of activity) [Kim 2006]; 50 °C (half-life: 1028 min) [Carsten 2015]
Storage in Saccharolobus solfataricus: -80°C, after purification of His-tagged enzyme the total enzyme activity is decreased to 43% of the crude extract and even further to 17% when stored at -80 °C for one day [Carsten 2015]; -80°C, specific activity for D-gluconate of the frozen/thawed enzyme is stable for 60 min, but loses about 70% after a maximum of 100 min [Carsten 2015]
Oxidation stability in Saccharolobus solfataricus: when the recombinant enzyme is incubated in 50 mM Tris-HCl buffer at 30°C for 2 h under aerobic or anaerobic conditions and the residual activity is measured, no difference is found between aerobic and anaerobic conditions [Kim 2006]; when the recombinant enzyme is incubated in 50 mM Tris-HCl buffer at 30°C for 2 h with organic peroxide, the enzyme activity is stable during exposure to 0.5% organic peroxide for 2 h [Kim 2006]
Cloning in Saccharolobus solfataricus: expression in Escherichia coli [Kim 2006]; expression in Escherichia coli BL21 (DE3) [Carsten 2015]
Application in Saccharolobus solfataricus: synthesis (the enzyme can be used for a convenient one-step synthesis route from D-gluconate to 2-dehydro-3-deoxy-D-gluconate) [Carsten 2015]
Names used in Saccharolobus solfataricus: SsDHAD [Carsten 2015]

Protein in Escherichia coli: K-12 [Myers 1961, Kuo 1987, Matsumura 1992, Smyk-Randall 1987]; studied in [Wixom 1971a, Brown 1978, Flint 1993a, Flint 1993b, Flint 1993c, Takabatake 1992, Flint 1996, Hyduke 2007, Duan 2009, Ren 2008]; K-12; CGSC strain 5073 [Babu 1995]; gene ilvD [Park 2011, Singh 2011]
Natural substrates and products in Escherichia coli: 2,3-dihydroxy-3-methylpentanoate -> ? [Myers 1961, Smyk-Randall 1987]; 2,3-dihydroxyisovalerate -> ? [Myers 1961, Smyk-Randall 1987]; 2,3-dihydroxyisovalerate -> 2-oxovalerate + H2O (IlvD, an iron-sulfur enzyme, catalyses the conversion from 2,3-dihydroxyisovalerate to 2-keto-isovalerate and is essential for the branchend-chain amino acid biosynthesis) [Ren 2008]
Substrates and products in Escherichia coli: 2,3-dihydroxy-3-methylbutanoate -> 2-oxoisovalerate + H2O [Myers 1961, Wixom 1971a, Brown 1978, Kuo 1987, Flint 1993a, Flint 1993b, Flint 1993c, Babu 1995, Takabatake 1992, Matsumura 1992, Flint 1996, Smyk-Randall 1987]; 2,3-dihydroxy-3-methylpentanoate -> 3-methyl-2-oxopentanoate + H2O [Myers 1961, Wixom 1971a, Brown 1978, Kuo 1987, Flint 1993a, Flint 1993b, Flint 1993c, Babu 1995, Takabatake 1992, Matsumura 1992, Flint 1996, Smyk-Randall 1987]; D,L-2,3-dihydroxy-isovalerate -> ? [Duan 2009]
Metals and ions in Escherichia coli: Fe2+ (divalent metal ion required, Fe2+ is most effective) [Myers 1961]; Mg2+ (divalent metal ion required, less effective than Fe2+) [Myers 1961]; Mn2+ (divalent metal ion required, less effective than Fe2+) [Myers 1961]; Iron (contains a catalytically active [4Fe-4S] cluster) [Flint 1993a, Babu 1995, Flint 1996]; Iron (contains a [4Fe-4S]2+,+ cluster which is essential for catalysis and unstable in the presence of O2 and O2-) [Flint 1993b]; Iron (studies on the synthesis of Fe-S cluster) [Flint 1996]; Fe2+ (the enzyme contains a [4Fe-4S] cluster) [Duan 2009]; Iron (an iron-sulfur enzyme, requires an intact [4Fe-4S] cluster) [Ren 2008]
Inhibitors (-) in Escherichia coli: Cu2+ (CuSO4) [Myers 1961]; EDTA [Myers 1961]; NaF [Myers 1961]; PCMB [Myers 1961]; 3-(5-nitrofuran-2-yl)-5,6-dihydroimidazo[2,1-b][1,3]thiazole hydrochloride [Babu 1995]; benzoquinone [Babu 1995]; duroquinone [Babu 1995]; hydralazine [Babu 1995]; juglone [Babu 1995]; Nitrofurantoin [Babu 1995]; paraquat [Babu 1995]; Plumbagin [Babu 1995]; 4,7-dicyanobenzofurazan (bacteriostatic effect due to inactivation of 2,3-dihydroxyisovalerate dehydratase) [Takabatake 1992]; nitric oxide nitric oxide halts bacterial growth via inhibition of the branched-chain amino acid biosynthesis enzyme dihydroxyacid dehydratase [Hyduke 2007]; formation of the IlvD-bound DNIC, dinitrosyl-iron complex, and inactivation of the enzyme activity under anaerobic conditions, reaction kinetics of NO and enzyme using diethylamine NONOate as NO donor. GSH fails to prevent the NO-mediated modification of the IlvD [4Fe-4S] cluster regardless of the presence of O2 in the medium, overview [Duan 2009]; NO (IlvD is completely inactivated in cells by NO with the concomitant formation of the IlvD-bound dinitrosyl iron complex, DNIC. While the IlvD-bound DNIC and other protein-bound DNICs are stable in cells under anaerobic growth conditions, they are efficiently repaired under aerobic growth conditions even without new protein synthesis, L-cysteine plays an important role, overview) [Ren 2008]
KM in Escherichia coli: 1.5 mM for 2,3-dihydroxyisovalerate (pH 8.0, Tris buffer, since only one of the isomers present in the racemic substrate is active, the corrected Km would be 0.75 mM) [Flint 1993b]
Specific activity in Escherichia coli: 0.416 µmol/min/mg [Myers 1961]; rapid and sensitive assay [Wixom 1971a]; activity stain [Kuo 1987]; 63 µmol/min/mg [Flint 1993b]; reverse-phase high-performance liquid chromatography assay [Smyk-Randall 1987]
Function in Escherichia coli: metabolism (dihydroxyacid dehydratase, a key enzyme involved in branched-chain amino acid biosynthesis, catalyses the synthesis of 2-oxoacids from dihydroxyacids) [Singh 2011]
Variants in Escherichia coli: construction of strain BL21(DE3) DELTAilvD knockout mutant, functional complementation by Mycobacterium tuberculosis IlvD [Singh 2011]
Subunits in Escherichia coli: dimer (2 * 66000, SDS-PAGE) [Flint 1993b]
Molecular weight in Escherichia coli: 66000 Da (2 * 66000, SDS-PAGE) [Flint 1993b]; 125000 Da (native PAGE) [Flint 1993b]
pH optimum in Escherichia coli: 7.8 (2,3-dihydroxy-3-methylpentanoate) [Myers 1961]; 7.9 (2,3-dihydroxyisovalerate) [Myers 1961]; 8 (assay at) [Duan 2009]
Temperature optimum in Escherichia coli: 37 °C (assay at) [Duan 2009]
Storage in Escherichia coli: -20°C, about 85% loss of activity after 4 weeks, crude extract is unstable upon storage [Smyk-Randall 1987]
Oxidation stability in Escherichia coli: hyperbaric oxygen results in rapid inactivation [Brown 1978, Flint 1993a]; exposure of E. coli cells to 4.2 atm O2 causes complete loss of activity [Kuo 1987]; oxidative degradation appears to lead to a complete breakdown of the Fe-S cluster, and the resulting protein cannot by reactivated with Fe2+ and thiol reducing agents [Flint 1993b]; inactivation by exposure to hyperbaric O2 is due to the destruction of its catalytically active 4Fe-4S cluster. Reactivation occurs by reconstitution of the enzyme's Fe-S cluster [Flint 1993c]
Cloning in Escherichia coli: recombinant expression of IlvD [4Fe-4S] cluster from Escherichia coli [Duan 2009]; gene ilvD, co-overexpression with genes ilvBCEGHN in Escherichia coli strain W for engineering of L-valine production in fed-batch fermentation, engineering method development and evaluation, overview [Park 2011]
Purification in Escherichia coli: partial [Myers 1961]
Application in Escherichia coli: analysis (the enzyme is used to quantify and investigate the biological oxidant stress activity of various redox-cycling chemicals. High sensitivity to inactivation by oxidants makes the enzyme useful for identification of compounds which increase oxyradical flux in the cell and for probing their mechanism of action) [Babu 1995]
Names used in Escherichia coli: dihydroxyacid dehydratase [Duan 2009, Ren 2008, Singh 2011]; IlvD [Duan 2009, Ren 2008, Singh 2011]; dihydroxy acid dehydratase [Park 2011]; DHAD [Singh 2011]

Protein in Spinacia oleracea: studied in [Kanamori 1963, Kiritani 1970, Flint 1988, Limberg 1995, Pirrung 1991]
Reaction and mechanism in Spinacia oleracea: 2,3-dihydroxy-3-methylbutanoate = 3-methyl-2-oxobutanoate + H2O (polar but concerted elimination mechanism which should proceed through an anti transition state) [Pirrung 1991]
Natural substrates and products in Spinacia oleracea: 2,3-dihydroxy-3-methylpentanoate -> ? (involved in synthesis of Ile) [Kanamori 1963, Limberg 1995]; 2,3-dihydroxyisovalerate -> ? (involved in biosynthesis of Val) [Kanamori 1963, Limberg 1995]; third enzyme in the branched-chain amino acid biosynthetic pathway [Flint 1988]
Substrates and products in Spinacia oleracea: 2,3-dihydroxy-3-methylbutanoate -> 2-oxoisovalerate + H2O [Kanamori 1963, Kiritani 1970, Flint 1988, Limberg 1995, Pirrung 1991]; 2,3-dihydroxy-3-methylpentanoate -> 3-methyl-2-oxopentanoate + H2O [Kanamori 1963, Kiritani 1970, Flint 1988, Limberg 1995]; D-erythronate -> ? [Limberg 1995]; L-threonate -> ? [Limberg 1995]; (2R,3R)-2,3-dihydroxy-3-methylpentanoate -> 3-methyl-2-oxopentanoate + H2O [Pirrung 1991]; (2R,3S)-2,3-dihydroxy-3-methylpentanoate -> 3-methyl-2-oxopentanoate + H2O [Pirrung 1991]; 2,3-dihydroxy-3-methylpentanoate -> 3-methyl-2-oxopentanoate + H2O (2R,3S-2,3-dihydroxy-3-methylpentanoate, 2R,3R-2,3-dihydroxy-3-methylpentanoate) [Pirrung 1991]; 2,3-dihydroxybutanoate -> ? [Pirrung 1991]; 3-cyclopropyl-2,3-dihydroxybutanoate -> ? [Pirrung 1991]
Metals and ions in Spinacia oleracea: Co2+ (activates) [Kanamori 1963, Kiritani 1970]; Mg2+ (required for maximal activity, maximal activity at 0.01 M) [Kanamori 1963, Kiritani 1970]; Mn2+ (activates) [Kanamori 1963, Kiritani 1970]; Iron (contains a catalytically active [2Fe-2S] cluster) [Flint 1988]
Inhibitors (-) in Spinacia oleracea: Ag+ [Kanamori 1963]; Cu2+ (weak) [Kanamori 1963]; Cys [Kanamori 1963]; EDTA [Kanamori 1963, Kiritani 1970]; Hg2+ [Kanamori 1963]; NaF [Kanamori 1963, Kiritani 1970]; NEM [Kanamori 1963]; PCMB [Kanamori 1963, Kiritani 1970]; 2,4,5,6-tetrahydroxyhexanoate [Limberg 1995]; 2,4,5-trihydroxypentanoate [Limberg 1995]; 2,4-dihydroxybutanoate [Limberg 1995]
KM in Spinacia oleracea: 2 mM for 2,3-dihydroxyisovalerate [Kanamori 1963, Kiritani 1970]; 6.3 mM for 2,3-dihydroxy-3-methylpentanoate [Kanamori 1963, Kiritani 1970]; 1.5 mM for 2,3-dihydroxyisovalerate [Flint 1988]; 0.65 mM for L-threonate [Limberg 1995]; 1.75 mM for D-erythronate [Limberg 1995]; 0.33 mM for (2R,3R)-2,3-dihydroxy-3-methylpentanoate [Pirrung 1991]; 0.55 mM for 2,3-dihydroxybutanoate [Pirrung 1991]; 0.71 mM for (2R,3S)-2,3-dihydroxy-3-methylpentanoate [Pirrung 1991]; 0.97 mM for 2,3-Dihydroxy-3-methylbutanoate [Pirrung 1991]; 1.78 mM for 3-cyclopropyl-2,3-dihydroxybutanoate [Pirrung 1991]
kcat in Spinacia oleracea: 25 s-1 for 2,3-dihydroxyisovalerate [Flint 1988]; 4.6 s-1 for 2,3-dihydroxybutanoate [Pirrung 1991]; 5.7 s-1 for 3-cyclopropyl-2,3-dihydroxybutanoate [Pirrung 1991]; 8.3 s-1 for (2R,3R)-2,3-dihydroxy-3-methylpentanoate [Pirrung 1991]; 11.5 s-1 for 2,3-Dihydroxy-3-methylbutanoate [Pirrung 1991]; 12.3 s-1 for (2R,3R)-2,3-dihydroxy-3-methylpentanoate [Pirrung 1991]
Specific activity in Spinacia oleracea: 0.18 µmol/min/mg [Kiritani 1970]; 0.132 µmol/min/mg [Limberg 1995]
Localisation in Spinacia oleracea: mitochondrion [Kanamori 1963]; soluble [Kanamori 1963]
Source tissue in Spinacia oleracea: leaf [Kanamori 1963, Flint 1988, Limberg 1995]
Subunits in Spinacia oleracea: dimer (2 * 63000, SDS-PAGE) [Flint 1988]
Molecular weight in Spinacia oleracea: 63000 Da (2 * 63000, SDS-PAGE) [Flint 1988]; 105000 Da (gel filtration) [Flint 1988]; 110000 Da (native PAGE) [Flint 1988]
pH optimum in Spinacia oleracea: 8-8.2 (2,3-dihydroxy-3-methylpentanoate, 2,3-dihydroxyisovalerate) [Kanamori 1963, Kiritani 1970]
Stability in Spinacia oleracea: enzyme in crude extract is labile to heat and acid [Kanamori 1963]

Protein in Neurospora crassa: studied in [Altmiller 1970, Kiritani 1970, Cassady 1972]; wild type strain KJT 1960 and iv-mutant strain 332 [Altmiller 1972]
Natural substrates and products in Neurospora crassa: 2,3-dihydroxy-3-methylpentanoate -> ? [Cassady 1972]; 2,3-dihydroxyisovalerate -> ? [Cassady 1972]
Substrates and products in Neurospora crassa: 2,3-dihydroxy-3-methylbutanoate -> 2-oxoisovalerate + H2O [Altmiller 1970, Kiritani 1970, Cassady 1972, Altmiller 1972]; 2,3-dihydroxy-3-methylpentanoate -> 3-methyl-2-oxopentanoate + H2O [Altmiller 1970, Kiritani 1970, Cassady 1972, Altmiller 1972]
Metals and ions in Neurospora crassa: Mg2+ (required) [Kiritani 1970]
Inhibitors (-) in Neurospora crassa: EDTA [Kiritani 1970]
KM in Neurospora crassa: 0.85 mM for 2,3-dihydroxyisovalerate (mitochondrial enzyme) [Altmiller 1970]; 1.03 mM for 2,3-dihydroxyisovalerate (supernatant enzyme) [Altmiller 1970]; 2.16 mM for 2,3-dihydroxy-3-methylpentanoate (supernatant enzyme) [Altmiller 1970]; 2.21 mM for 2,3-dihydroxy-3-methylpentanoate (mitochondrial enzyme) [Altmiller 1970]; 3.7 mM for 2,3-dihydroxy-3-methylpentanoate (wild-type enzyme) [Altmiller 1972]; 8.5 mM for 2,3-dihydroxy-3-methylpentanoate (mutant enzyme 332) [Altmiller 1972]
Specific activity in Neurospora crassa: 2.15 µmol/min/mg [Altmiller 1970]; 10.13 µmol/min/mg [Kiritani 1970]
Localisation in Neurospora crassa: mitochondrion (matrix) [Cassady 1972]
Source tissue in Neurospora crassa: mycelium [Altmiller 1970]
Variants in Neurospora crassa: enzyme from iv-1 mutant strain 332 differs from the wild type enzyme with respect to heat-inactivation, pH-dependence, and kinetics. The altered structure of the mutant enzyme is the basic defect hindering its incorporation into mitochondria [Altmiller 1972]
pH optimum in Neurospora crassa: 7.9 (2,3-dihydroxy-3-methylpentanoate) [Altmiller 1970]; 8.2 (2,3-dihydroxyisovalerate) [Altmiller 1970]; 7.7-8 (2,3-dihydroxy-3-methylpentanoate) [Kiritani 1970]; 8-8.3 (2,3-dihydroxyisovalerate) [Kiritani 1970]; 7.8 (2,3-dihydroxy-3-methylpentanoate) [Altmiller 1972]; 7.8 (mutant strain 332) [Altmiller 1972]; 8.2 (2,3-dihydroxy-3-methylpentanoate, wild-type strain) [Altmiller 1972]
pH range in Neurospora crassa: 7-9 (pH 7.0: about 40% of maximal activity, pH 9.0: about 25% of maximal activity, 2,3-dihydroxyisovalerate) [Altmiller 1970]; 7.4-9 (pH 7.4: about 40% of maximal activity, pH 9.0: about 70% of maximal activity, 2,3-dihydroxy-3-methylpentanoate) [Altmiller 1970]
Thermal stability in Neurospora crassa: 40 °C (20 min, stable) [Altmiller 1970]; 45 °C (20 min, about 5% loss of activity) [Altmiller 1970]; 50 °C (20 min, about 25% loss of activity) [Altmiller 1970]; 55 °C (20 min, about 55% loss of activity) [Altmiller 1970]; 60 °C (20 min, complete loss of activity) [Altmiller 1970]; 46.5 °C (20 min, 50% loss of activity, mutant strain 332) [Altmiller 1972]; 56 °C (20 min, 50% loss of activity, wild type) [Altmiller 1972]

Protein in Mycobacterium tuberculosis: gene Rv0189c or ilvD [Singh 2011]
Substrates and products in Mycobacterium tuberculosis: DL-2,3-dihydroxyisovalerate -> ? [Singh 2011]
Metals and ions in Mycobacterium tuberculosis: Mg2+ (activates) [Singh 2011]
Inhibitors (-) in Mycobacterium tuberculosis: NO (inactivation of Rv0189c by NO probably inhibits bacterial growth) [Singh 2011]
KM in Mycobacterium tuberculosis: 3.7 mM for DL-2,3-dihydroxyisovalerate (pH 8.0, temperature not specified in the publication) [Singh 2011]
Specific activity in Mycobacterium tuberculosis: 0.024 µmol/min/mg (purified native enzyme, pH 8.0, temperature not specified in the publication) [Singh 2011]
Function in Mycobacterium tuberculosis: metabolism (dihydroxyacid dehydratase, a key enzyme involved in branched-chain amino acid biosynthesis, catalyses the synthesis of 2-oxoacids from dihydroxyacids) [Singh 2011]; physiological function (Rv0189c has a role in the survival of Mycobacterium tuberculosis during normal and stress conditions) [Singh 2011]
Expression in Mycobacterium tuberculosis: up-regulated (upregulation of Rv0189c occurs during the early exponential phase of growth, under acid stress and ex vivo. Rv0189c expression is upregulated by 1.72fold at pH 4.5 and 1.42fold at pH 5.5, compared to that at pH 7.2, relative gene expression profiles of Rv0189c starved in PBS, overview) [Singh 2011]
Source tissue in Mycobacterium tuberculosis: upregulation of Rv0189c occurs during the early exponential phase of growth [Singh 2011]
Subunits in Mycobacterium tuberculosis: homodimer (2 * 78300, recombinant thioredoxin-His-tagged IlvD, SDS-PAGE) [Singh 2011]
Molecular weight in Mycobacterium tuberculosis: 78300 Da (2 * 78300, recombinant thioredoxin-His-tagged IlvD, SDS-PAGE) [Singh 2011]; 155000 Da (gel filtration, recombinant thioredoxin-His-tagged IlvD) [Singh 2011]
pH optimum in Mycobacterium tuberculosis: 8 (assay at) [Singh 2011]
Cloning in Mycobacterium tuberculosis: gene Rv0189c or ilvD, overexpression of thioredoxin-His-tagged IlvD in Escherichia coli strain OrigamiBL21(DE3). Transcript levels of Rv0189c in sense and antisense transformants of Mycobacterium tuberculosis, phenotype, overview [Singh 2011]
Purification in Mycobacterium tuberculosis: recombinant thioredoxin-His-tagged IlvD from Escherichia coli strain BL21(DE3) by nickel affinity chromatography [Singh 2011]
Application in Mycobacterium tuberculosis: drug development (DHAD can be a potential drug/vaccine target, as it is absent in mammals) [Singh 2011]
Names used in Mycobacterium tuberculosis: DHAD [Singh 2011]; dihydroxyacid dehydratase [Singh 2011]; IlvD [Singh 2011]

Protein in Corynebacterium glutamicum: gene ilvD, strain ilvNM13, ATCC 13032 [Holatko 2009]; gene ilvD [Krause 2010]; ilvD (Q8NQZ9) (gene ilvD) [Li 2011, Denina 2010]
Natural substrates and products in Corynebacterium glutamicum: 2,3-dihydroxy-3-methylvalerate -> 3-methyl-2-oxovalerate + H2O [Holatko 2009]; 2,3-dihydroxy-isovalerate -> 2-oxoisovalerate [Holatko 2009]; DL-2,3-dihydroxyisovalerate -> 2-oxo-isovalerate + H2O [Krause 2010]; 2,3-dihydroxy-3-methylbutanoate -> 3-methyl-2-oxobutanoate + H2O (product: i.e. 2-ketoisovalerate) [Li 2011, Denina 2010]
Substrates and products in Corynebacterium glutamicum: 2,3-dihydroxy-3-methylbutanoate -> 3-methyl-2-oxobutanoate + H2O (product: i.e. alpha-ketoisovalerate) [Denina 2010]; reaction product determination by formation of 2,4-dinitrophenylhydrazone from the keto acid product resulting in 2-ketoisovalerate-dinitrophenylhydrazone [Denina 2010]
Function in Corynebacterium glutamicum: metabolism (dihydroxyacid dehydratase, a key enzyme involved in branched-chain amino acid biosynthesis, catalyses the synthesis of 2-oxoacids from dihydroxyacids) [Krause 2010]; metabolism (DHAD is involved in the biosynthetic pathways of L-valine, L-isoleucine, L-leucine, and D-pantothenate, regulation, overview) [Denina 2010]
Variants in Corynebacterium glutamicum: construction of a valine producer by genetic engineering, mutant strains are resistant against inhibition by branched-chain amino acids L-valine, L-isoleucine and L-leucine, A constructed weak promoter of ilvA or leuA, which is introduced into the Corynebacterium glutamicum chromosome via a gene-replacement technique, reduces the biosynthetic rate of isoleucine or leucine, which lowers the mutant growth rate and increases valine production. Overexpression of ilvD driven by the strong mutant promoter P-ilvDM7 resultsin an even higher level of valine production, engineered strains, overview [Holatko 2009]; engineering of wild-type Corynebacterium glutamicum for growth-decoupled production of 2-ketoisovalerate from glucose by deletion of the aceE gene encoding the E1p subunit of the pyruvate dehydrogenase complex, deletion of the transaminase B gene ilvE, and additional overexpression of the ilvBNCD genes, encoding the L-valine biosynthetic enzymes acetohydroxyacid synthase, acetohydroxyacid isomeroreductase, and dihydroxyacid dehydratase. 2-Ketoisovalerate production is further improved by deletion of the pyruvate:quinone oxidoreductase gene pqo. In fed-batch fermentations at high cell densities, the constructed strains produce up to 188 mM 2-ketoisovalerate and show a product yield of about 0.47 mol per mol of glucose and a volumetric productivity of about 4.6 mM 2-ketoisovalerate per h in the overall production phase, overview [Krause 2010]; construction of a relaxed rel deletion Corynebacterium glutamicum DELTAilvA DELTApanB DELTArel ilvNM13 (pECKAilvBNC) strain with the ilvBNC operon present on the multicopy plasmid pECKA [Denina 2010]
Cloning in Corynebacterium glutamicum: gene ilvD, expression in Escherichia coli DH5alpha, overexpression [Holatko 2009]; gene ilvD, co-expression with other enzymes of the branched amino acid biosynthesis pathway in Bacillus subtilis strain 168 for production of isobutanol via the Ehrlich pathway, overview. Bacillus subtilis is engineered as the cell factory for isobutanol production due to its high tolerance to isobutanol. Subcloning in Escherichia coli strain JM109 [Li 2011]
Names used in Corynebacterium glutamicum: DHAD [Holatko 2009, Denina 2010]; dihydroxyacid dehydratase [Holatko 2009, Krause 2010, Denina 2010]; IlvD [Holatko 2009, Li 2011]

References:
[Myers 1961] Myers, J.W. Dihydroxy acid dehydrase: an enzyme involved in the biosynthesis of isoleucine and valine (1961), J. Biol. Chem., 236, 1414-1418.
[Kanamori 1963] Kanamori, M.; Wixom, R.L. Studies in valine biosynthesis. V. Characteristics of the purified dihydroxyacid dehydratase from spinach leaves (1963), J. Biol. Chem., 238, 998-1005.
[Altmiller 1970] Altmiller, D.H.; Wagner, R.P. Purification and properties of dihydroxy acid dehydratase from soluble and mitochondrial fractions of Neurospora crassa (1970), Arch. Biochem. Biophys., 138, 160-170.
[Wixom 1971a] Wixom, R.L.; Garrett, J.L.; Fetzek, J.P. A rapid determination of dihydroxyacid dehydratase activity in microbial cell suspensions (1971), Anal. Biochem., 42, 262-274.
[Kiritani 1970] Kiritani, K.; Wagner, R.P. alpha,beta-Dihydroxy acid dehydratase (Neurospora crassa and spinach) (1970), Methods Enzymol., 17A, 755-764.
[Cassady 1972] Cassady, W.E.; Leiter, E.H.; Bergquist, A.; Wagner, R.P. Separation of mitochondrial membranes of Neurospora crassa. II. Submitochondrial localization of the isoleucine-valine biosynthetic pathway (1972), J. Cell Biol., 53, 66-72.
[Altmiller 1972] Altmiller, D.H. Neurospora mutants with mitochondria deficient in dihydroxy acid dehydratase. Properties of dihydroxy acid dehydratase from mutant strain 332 (1972), Biochem. Biophys. Res. Commun., 49, 1000-1006.
[Brown 1978] Brown, O.R.; Yein, F. Dihydroxyacid dehydratase: the site of hyperbaric oxygen poisoning in branch-chain amino acid biosynthesis (1978), Biochem. Biophys. Res. Commun., 85, 1219-1224.
[Flint 1988] Flint, D.H.; Emptage, M.H. Dihydroxy acid dehydratase from spinach contains a [2Fe-2S] cluster (1988), J. Biol. Chem., 263, 3558-3564.
[Kuo 1987] Kuo, C.F.; Mashino, T.; Fridovich, I. An activity stain for dihydroxy-acid dehydratase (1987), Anal. Biochem., 164, 526-530.
[Flint 1993a] Flint, D.H.; Tuminello, J.F.; Emptage, M.H. The inactivation of Fe-S cluster containing hydro-lyases by superoxide (1993), J. Biol. Chem., 268, 22369-22376.
[Flint 1993b] Flint, D.H.; Emptage, M.H.; Finnegan, M.G.; Fu, W.; Johnson, M.K. The role and properties of the iron-sulfur cluster in Escherichia coli dihydroxy-acid dehydratase (1993), J. Biol. Chem., 268, 14732-14742.
[Flint 1993c] Flint, D.H.; Smyk-Randall, E.; Tuminello, J.F.; Draczynska-Lusiak, B.; Brown, O.R. The inactivation of dihydroxy-acid dehydratase in Escherichia coli treated with hyperbaric oxygen occurs because of the destruction of its Fe-S cluster, but the enzyme remains in the cell in a form that can be reactivated (1993), J. Biol. Chem., 268, 25547-25552.
[Babu 1995] Babu, B.N.; Brown, O.R. Quantitative effects of redox-cycling chemicals on the oxidant-sensitive enzyme dihydroxy-acid dehydratase (1995), Microbios, 82, 157-170.
[Takabatake 1992] Takabatake, T.; Hasegawa, M.; Nagano, T.; Hirobe, M. Bacteriostatic effect of 4,7-dicyanobenzofurazan due to inactivation of 2,3-dihydroxyisovalerate dehydratase (1992), Chem. Pharm. Bull., 40, 1644-1646.
[Matsumura 1992] Matsumura, Y.; Imanaka, T. Isolation and characterization of oxygen sensitive mutants of Escherichia coli (1992), J. Ferment. Bioeng., 74, 262-266.
[Limberg 1995] Limberg, G.; Klaffke, W.; Thiem, J. Conversion of aldonic acids to their corresponding 2-keto-3-deoxy-analogs by the non-carbohydrate enzyme dihydroxy acid dehydratase (DHAD) (1995), Bioorg. Med. Chem., 3, 487-494.
[Flint 1996] Flint, D.H.; Tuminello, J.F.; Miller, T.J. Studies on the synthesis of the Fe-S cluster of dihydroxy-acid dehydratase in escherichia coli crude extract. Isolation of O-acetylserine sulfhydrylases A and B and beta-cystathionase based on their ability to mobilize sulfur from cysteine and to participate in Fe-S cluster synthesis (1996), J. Biol. Chem., 271, 16053-16067.
[Smyk-Randall 1987] Smyk-Randall, E.M.; Brown, O.R. A reverse-phase high-performance liquid chromatography assay for dihydroxy-acid dehydratase (1987), Anal. Biochem., 164, 434-438.
[Pirrung 1991] Pirrung, M.C.; Holmes, C.P.; Horowitz, D.M.; Nunn, D.S. Mechanism and stereochemistry of alpha,beta-dihydroxyacid dehydratase (1991), J. Am. Chem. Soc., 113, 1020-1025.
[Kim 2006] Kim, S.; Lee, S.B. Catalytic promiscuity in dihydroxy-acid dehydratase from the thermoacidophilic archaeon Sulfolobus solfataricus (2006), J. Biochem., 139, 591-596.
[Hyduke 2007] Hyduke, D.R.; Jarboe, L.R.; Tran, L.M.; Chou, K.J.; Liao, J.C. Integrated network analysis identifies nitric oxide response networks and dihydroxyacid dehydratase as a crucial target in Escherichia coli (2007), Proc. Natl. Acad. Sci. USA, 104, 8484-8489.
[Duan 2009] Duan, X.; Yang, J.; Ren, B.; Tan, G.; Ding, H. Reactivity of nitric oxide with the [4Fe-4S] cluster of dihydroxyacid dehydratase from Escherichia coli (2009), Biochem. J., 417, 783-789.
[Holatko 2009] Holatko, J.; Elisakova, V.; Prouza, M.; Sobotka, M.; Nesvera, J.; Patek, M. Metabolic engineering of the L-valine biosynthesis pathway in Corynebacterium glutamicum using promoter activity modulation (2009), J. Biotechnol., 139, 203-210.
[Ren 2008] Ren, B.; Zhang, N.; Yang, J.; Ding, H. Nitric oxide-induced bacteriostasis and modification of iron-sulphur proteins in Escherichia coli (2008), Mol. Microbiol., 70, 953-964.
[Krause 2010] Krause, F.S.; Blombach, B.; Eikmanns, B.J. Metabolic engineering of Corynebacterium glutamicum for 2-ketoisovalerate production (2010), Appl. Environ. Microbiol., 76, 8053-8061.
[Li 2011] Li, S.; Wen, J.; Jia, X. Engineering Bacillus subtilis for isobutanol production by heterologous Ehrlich pathway construction and the biosynthetic 2-ketoisovalerate precursor pathway overexpression (2011), Appl. Microbiol. Biotechnol., 91, 577-589.
[Park 2011] Park, J.H.; Jang, Y.S.; Lee, J.W.; Lee, S.Y. Escherichia coli W as a new platform strain for the enhanced production of L-valine by systems metabolic engineering (2011), Biotechnol. Bioeng., 108, 1140-1147.
[Denina 2010] Denina, I.; Paegle, L.; Prouza, M.; Holatko, J.; Patek, M.; Nesvera, J.; Ruklisha, M. Factors enhancing L-valine production by the growth-limited L-isoleucine auxotrophic strain Corynebacterium glutamicum DeltailvA DeltapanB ilvNM13 (pECKAilvBNC) (2010), J. Ind. Microbiol. Biotechnol., 37, 689-699.
[Singh 2011] Singh, V.; Chandra, D.; Srivastava, B.S.; Srivastava, R. Downregulation of Rv0189c, encoding a dihydroxyacid dehydratase, affects growth of Mycobacterium tuberculosis in vitro and in mice (2011), Microbiology, 157, 38-46.
[Carsten 2015] Carsten, J.M.; Philipp, A.; Sieber, V. Characterization of recombinantly expressed dihydroxy-acid dehydratase from Sulfobus solfataricus - a key enzyme for the conversion of carbohydrates into chemicals (2015), J. Biotechnol., 211, 31-41.